increase, Preeclampsia
Key event 1893, AOP-Wiki

Level of organisation: Individual
Upstream events: increase, placental insufficiency

Part of:
- AhR activation leading to preeclampsia (AOP 151, as adverse outcome)